Curated chemical-gene interactions, Comparative Toxicogenomics Database
Organism: Rattus norvegicus

The compound binds to protein:
- Chrna7 (PMID 12947760)

Compound: alpha-cobratoxin (MeSH C025154)
